Pathway figure: Schematic form of the proposed pathway mechanisms for phycocyanin-induced apoptosis and autophagy in tumor cells
Paper: Phycocyanin: A Potential Drug for Cancer Treatment. Liangqian Jiang, et al. J Cancer. 2017;8(17):3416-3429. PMC5687155, F1
